FBXO4 (Homo sapiens): relations recorded in PhosphoSitePlus

FBXO4 has its phosphorylation controlled by GSK3B [PMID 15302935, 18187866, 18598945, 19413330, 19651622, 19690332 and 16 more].